An enzyme

Reaction
* Eliminative cleavage of beta-D-glucopyranosyl-(1->4)-beta-D-glucopyranosyluronate bonds of gellan backbone releasing tetrasaccharides containing a 4-deoxy-4,5-unsaturated D-glucopyranosyluronic acid at the non-reducing end. The tetrasaccharide produced from deacetylated gellan is beta-D-4-deoxy-Delta4-GlcAp-(1->4)-beta-D-Glcp-(1->4)-alpha-L-Rhap-(1->3)-beta-D-Glcp.

This enzyme is gellan lyase.
EC 4.2.2.25
Class: Lyases > Carbon-oxygen lyases > Acting on polysaccharides
Systematic name: gellan beta-D-glucopyranosyl-(1->4)-D-glucopyranosyluronate lyase

Comment
* The enzyme is highly specific to gellan, especially deacetylated gellan.

Orthologs
* gellan lyase (K20610)

History
* EC 4.2.2.25 created 2011

References
* Hashimoto W et al. Microbial system for polysaccharide depolymerization: enzymatic route for gellan depolymerization by Bacillus sp. GL1. Arch Biochem Biophys 339:17-23 (1997) PMID:9056228
* Hashimoto W et al. Polysaccharide lyase: molecular cloning of gellan lyase gene and formation of the lyase from a huge precursor protein in Bacillus sp. GL1. Arch Biochem Biophys 354:31-9 (1998) PMID:9633595
* Miyake O et al. Posttranslational processing of polysaccharide lyase: maturation route for gellan lyase in Bacillus sp. GL1. Arch Biochem Biophys 422:211-20 (2004) PMID:14759609
